Comparative Transcriptome and Interaction Protein Analysis Reveals the Mechanism of IbMPK3-Overexpressing Transgenic Sweet Potato Response to Low-Temperature Stress
Comparative Transcriptome and Interaction Protein Analysis Reveals the Mechanism of IbMPK3-Overexpressing Transgenic Sweet Potato Response to Low-Temperature Stress. Rong Jin, et al. Genes (Basel). 2022 Jul;13(7):1247. PMC9317282, F12

Hypothetical schematic model showing the mechanism in WT and M3 plants against low-temperature stress. This model was developed by combining the results of the RNA-seq analysis with previously described schemes of plant abiotic stress response networks. Blue lines with arrows denote a certain regulation; and blue dotted lines with arrows denote an uncertain regulation. The various crosstalk and feedback of multiple pathways, such as the hormone signaling pathway, ROS signaling pathway, and secondary metabolic pathway, as well as the genes encoding TF families and stress-related genes are assumed to respond to low-temperature stress.

Possible Homo sapiens genes, matched automatically to the figure's text: TF, ERF, MYB, MYC
